Organism: Homo sapiens

Regulation collected from pathway and interaction resources:
- SRP19 (Signal recognition particle 19 kDa protein) activates [this gene product] [HINT, SIGNOR, Wang; PMID 33961781, 35271311, 30649418]
- CASP3 (Caspase-3) activates [this gene product] [HPRD, Wang; PMID 9857079]
- MYC (Myc proto-oncogene protein) activates [this gene product] [SPIKE; PMID 17093053]
- Signalling regulators without a cited paper, each activates [this gene product]: SRPRA, SRPRB [Wang]
- AR (Androgen receptor) regulates transcription of [this gene product] [HTRIdb; PMID 20610535]
- Binding partners, no direction known: SKIL [HPRD, SPIKE; PMID 15231748]

Intercellular roles and location: intracellular

Target: SRP72
Identifier: O76094
Protein name: Signal recognition particle subunit SRP72